Therapeutic and Prognostic Values of LSM Family Genes in Breast Cancer
Potential Therapeutic and Prognostic Values of LSM Family Genes in Breast Cancer. Hoang Dang Khoa Ta, et al. Cancers (Basel). 2021 Oct;13(19):4902. PMC8508234, F9

MetaCore enrichment pathway analysis of LSM4 co-expressed gene list in a breast cancer database. The approach was to collect the top 10% of expression gene lists from both METABRIC (2000 genes) and Pan-Cancer (1800 genes), then overlap them to produce a final genes list of 463 total genes. The pathway list was ordered by the -log [p value] from the gene list extracted via TCGA Pan-Cancer atlas and METABRIC breast cancer patient databases. “Cell cycle Spindle assembly and chromosome separation” was at the top of the pathway list when performing the biological process analysis.

Candidate Homo sapiens genes, from OCR of the figure and alias matching: APC, ATM, SON, CYC1, RAN, TPX2
Candidate Mus musculus genes, from OCR of the figure and alias matching: Sta, Apc, Atm, Son, mic, Cycl, Cyc1, Ran, Tpx2
